MNXR175373: citrate CoA-transferase

Reaction: citrate + CITRATE-LYASE = acetate + Citrate-Lyase-Citryl-Forms
Not balanced or not checked.
EC numbers: 2.8.3.10 (citrate CoA-transferase)

The same reaction in each source database:
- ModelSEED rxn19317 (citrate CoA-transferase; CITTRANS-RXN.c; acetyl-ACP:citrate ACP transferase; acetyl-CoA:citrate CoA-transferase; citrate-ACP transferase): Citrate + CITRATE-LYASE = Acetate + Citrate-Lyase-Citryl-Forms
